Curated chemical-gene interactions, Comparative Toxicogenomics Database
Organism: Rattus norvegicus

The compound results in decreased activity of protein:
- Ache (PMID 32691075)

Interactions in context:
- the compound inhibits the reaction [Paraoxon results in decreased activity of ACHE protein] (PMID 20971170)

Effects on cell and tissue processes:
- the compound affects neuromuscular synaptic transmission, in Diaphragm (PMID 32691075)
- the compound results in decreased twitch skeletal muscle contraction, in Diaphragm (PMID 32691075)
- the compound results in decreased twitch skeletal muscle contraction, in Leg, Muscles (PMID 32691075)

Compound: N,N'-monomethylenebis(pyridiniumaldoxime) (MeSH C005514)
